A tailoring enzyme of natural product biosynthesis.

Organism: Actinoplanes teichomyceticus
Cluster: Teicoplanin A2-1, Teicoplanin A2-2, Teicoplanin A2-3, Teicoplanin A2-4 (MIBiG BGC0000440)
The enzyme seems to be highly specific for the backbone of teicoplanin, as it does not recognize the closely related vancomycin aglycone.

Reaction 1: glycosylation. Substrate specificity is probably more general than depicted in the reaction SMARTS, but there is no precise information on substrate specificity. In order to avoid making the reaction too general, the complete backbone is included in the pattern.
  CC(=O)N[C@H]1[C@H](Oc2c3cc4cc2Oc2ccc(cc2Cl)[C@@H](O)[C@@H]2NC(=O)[C@H](NC(=O)[C@@H]4NC(=O)[C@H]4NC(=O)[C@@H](Cc5ccc(c(Cl)c5)O3)NC(=O)[C@H](N)c3ccc(O)c(c3)Oc3cc(O)cc4c3)c3ccc(O)c(c3)-c3c(O)cc(O)cc3[C@@H](C(=O)O)NC2=O)O[C@H](CO)[C@@H](O)[C@@H]1O => CC(=O)N[C@H]1[C@H](Oc2c3cc4cc2Oc2ccc(cc2Cl)[C@@H](O[C@@H]2O[C@H](CO)[C@@H](O)[C@H](O)[C@H]2NC(C)=O)[C@@H]2NC(=O)[C@H](NC(=O)[C@@H]4NC(=O)[C@H]4NC(=O)[C@@H](Cc5ccc(c(Cl)c5)O3)NC(=O)[C@H](N)c3ccc(O)c(c3)Oc3cc(O)cc4c3)c3ccc(O)c(c3)-c3c(O)cc(O)cc3[C@@H](C(=O)O)NC2=O)O[C@H](CO)[C@@H](O)[C@@H]1O [intermediate]
  reaction SMARTS: [#6:1]-[#6:2](=[#8:99])-[#7:3]/[#6@@:4]1-[#6@@:97](\[#8:98])-[#6@:95](/[#8:96])-[#6@@:92](\[#6:93]-[#8:94])-[#8:91]-[#6@:5]-1\[#8:6]-[#6:7]1:[#6:57]2:[#6:58]:[#6:59]3:[#6:60]:[#6:8]:1-[#8:9]-[#6:10]1:[#6:90]:[#6:89]:[#6:14](-[#6@@:15](/[#8:88])-[#6@@:16]4-[#7:87]-[#6:85](=[#8:86])-[#6@:39](-[#7:40]-[#6:41](=[#8:84])\[#6@@:42]-3-[#7:43]-[#6:44](=[#8:83])\[#6@@:45]3-[#6:78]5:[#6:79]:[#6:80](-[#8:82]):[#6:81]:[#6:76](:[#6:77]:5)-[#8:75]-[#6:70]5:[#6:71](-[#8:74]):[#6:72]:[#6:73]:[#6:68](:[#6:69]:5)-[#6@@:66](/[#7:67])-[#6:64](=[#8:65])-[#7:63]-[#6@:49](-[#6:50]-[#6:51]5:[#6:62]:[#6:61]:[#6:55](-[#8:56]-2):[#6:53](-[Cl:54]):[#6:52]:5)\[#6:47](=[#8:48])-[#7:46]-3)/[#6:34]2:[#6:35]:[#6:36]:[#6:37](-[#8:38]):[#6:32](:[#6:33]:2)-[#6:25]2:[#6:26](-[#8:31]):[#6:27]:[#6:28](-[#8:30]):[#6:29]:[#6:24]:2-[#6@@:20](/[#6:21](-[#8:23])=[#8:22])-[#7:19]-[#6:17]/4=[#8:18]):[#6:13]:[#6:11]:1-[Cl:12]>>[#6]-[#6](-[#7]\[#6@]1-[#6@](/[#8:88]\[#6@:15]2-[#6@:16]3-[#6:17](-[#7:19]-[#6@@:20](-[#6:24]4:[#6:29]:[#6:28](-[#8:30]):[#6:27]:[#6:26](-[#8:31]):[#6:25]:4-[#6:32]4:[#6:33]:[#6:34](-[#6@:39](-[#6:85](-[#7:87]\3)=[#8:86])\[#7:40]-[#6:41](=[#8:84])-[#6@@:42]3-[#7:43]-[#6:44](/[#6@:45]5-[#7:46]-[#6:47](=[#8:48])-[#6@@:49](-[#6:50]-[#6:51]6:[#6:52]:[#6:53](-[Cl:54]):[#6:55](-[#8:56]-[#6:57]7:[#6:58]:[#6:59]/3:[#6:60]:[#6:8](:[#6:7]:7-[#8:6]/[#6@@:5]3-[#8:91]-[#6@:92](/[#6:93]-[#8:94])-[#6@@:95](\[#8:96])-[#6@:97](/[#8:98])-[#6@:4]-3\[#7:3]-[#6:2](=[#8:99])-[#6:1])-[#8:9]-[#6:10]3:[#6:11](:[#6:13]:[#6:14]-2:[#6:89]:[#6:90]:3)-[Cl:12]):[#6:61]:[#6:62]:6)/[#7:63]-[#6:64](=[#8:65])-[#6@:66](\[#7:67])-[#6:68]2:[#6:69]:[#6:70](:[#6:71](:[#6:72]:[#6:73]:2)-[#8:74])-[#8:75]-[#6:76]2:[#6:77]:[#6:78]-5:[#6:79]:[#6:80](:[#6:81]:2)-[#8:82])=[#8:83]):[#6:35]:[#6:36]:[#6:37]:4-[#8:38])\[#6:21](=[#8:22])-[#8:23])=[#8:18])-[#8]-[#6@](/[#6]-[#8])-[#6@@](\[#8])-[#6@@]-1/[#8])=[#8]
  evidence: In vitro assay; doi:10.1016/S1074-5521(04)00002-X, doi:10.1099/mic.0.26507-0, doi:10.1021/ja0735857
Reaction 2: glycosylation. Substrate specificity is probably more general than depicted in the reaction SMARTS, but there is no precise information on substrate specificity. In order to avoid making the reaction too general, the complete backbone is included in the pattern.
  N[C@H]1C(=O)N[C@@H]2Cc3ccc(c(Cl)c3)Oc3cc4cc(c3O)Oc3ccc(cc3Cl)[C@@H](O)[C@@H]3NC(=O)[C@H](NC(=O)[C@@H]4NC(=O)[C@@H](NC2=O)c2cc(O)cc(c2)Oc2cc1ccc2O)c1ccc(O)c(c1)-c1c(O)cc(O)cc1[C@@H](C(=O)O)NC3=O => CC(=O)N[C@H]1[C@H](O[C@@H]2c3ccc(c(Cl)c3)Oc3cc4cc(c3O)Oc3ccc(cc3Cl)C[C@H]3NC(=O)[C@H](N)c5ccc(O)c(c5)Oc5cc(O)cc(c5)[C@H](NC3=O)C(=O)N[C@H]4C(=O)N[C@H]3C(=O)N[C@@H]2C(=O)N[C@H](C(=O)O)c2cc(O)cc(O)c2-c2cc3ccc2O)O[C@H](CO)[C@@H](O)[C@@H]1O (kinetically less favored reaction, reaction on monoglycosylated product is favored.) [intermediate]
  reaction SMARTS: [#8:1]-[#6:2]1:[#6:52]2:[#6:53]:[#6:54]3:[#6:55]:[#6:3]:1-[#8:4]-[#6:5]1:[#6:85]:[#6:84]:[#6:9](-[#6@@:10](/[#8:83])-[#6@@:11]4-[#7:82]-[#6:80](=[#8:81])-[#6@:34](-[#7:35]-[#6:36](=[#8:79])\[#6@@:37]-3-[#7:38]-[#6:39](=[#8:78])\[#6@@:40]3-[#6:73]5:[#6:74]:[#6:75](-[#8:77]):[#6:76]:[#6:71](:[#6:72]:5)-[#8:70]-[#6:65]5:[#6:66](-[#8:69]):[#6:67]:[#6:68]:[#6:63](:[#6:64]:5)-[#6@@:61](/[#7:62])-[#6:59](=[#8:60])-[#7:58]-[#6@:44](-[#6:45]-[#6:46]5:[#6:57]:[#6:56]:[#6:50](-[#8:51]-2):[#6:48](-[Cl:49]):[#6:47]:5)\[#6:42](=[#8:43])-[#7:41]-3)/[#6:29]2:[#6:30]:[#6:31]:[#6:32](-[#8:33]):[#6:27](:[#6:28]:2)-[#6:20]2:[#6:21](-[#8:26]):[#6:22]:[#6:23](-[#8:25]):[#6:24]:[#6:19]:2-[#6@@:15](/[#6:16](-[#8:18])=[#8:17])-[#7:14]-[#6:12]/4=[#8:13]):[#6:8]:[#6:6]:1-[Cl:7]>>[#6]-[#6](-[#7]\[#6@]1-[#6@](/[#8:83]\[#6@:10]2-[#6@:11]3-[#6:12](-[#7:14]-[#6@@:15](-[#6:19]4:[#6:24]:[#6:23](-[#8:25]):[#6:22]:[#6:21](-[#8:26]):[#6:20]:4-[#6:27]4:[#6:28]:[#6:29](-[#6@:34](-[#6:80](-[#7:82]\3)=[#8:81])\[#7:35]-[#6:36](=[#8:79])-[#6@@:37]3-[#7:38]-[#6:39](/[#6@:40]5-[#7:41]-[#6:42](=[#8:43])-[#6@@:44](-[#6:45]-[#6:46]6:[#6:47]:[#6:48](-[Cl:49]):[#6:50](-[#8:51]-[#6:52]7:[#6:53]:[#6:54]/3:[#6:55]:[#6:3](:[#6:2]:7-[#8:1])-[#8:4]-[#6:5]3:[#6:6](:[#6:8]:[#6:9]-2:[#6:84]:[#6:85]:3)-[Cl:7]):[#6:56]:[#6:57]:6)/[#7:58]-[#6:59](=[#8:60])-[#6@:61](\[#7:62])-[#6:63]2:[#6:64]:[#6:65](:[#6:66](:[#6:67]:[#6:68]:2)-[#8:69])-[#8:70]-[#6:71]2:[#6:72]:[#6:73]-5:[#6:74]:[#6:75](:[#6:76]:2)-[#8:77])=[#8:78]):[#6:30]:[#6:31]:[#6:32]:4-[#8:33])\[#6:16](=[#8:17])-[#8:18])=[#8:13])-[#8]-[#6@](/[#6]-[#8])-[#6@@](\[#8])-[#6@@]-1/[#8])=[#8]
  evidence: In vitro assay; doi:10.1016/S1074-5521(04)00002-X, doi:10.1099/mic.0.26507-0, doi:10.1021/ja0735857

References: doi:10.1099/mic.0.26507-0, doi:10.1021/ja0735857, doi:10.1016/S1074-5521(04)00002-X

The enzyme is GtfA, Glycosyltransferase that adds N-acetylglucosamine to Bht6 of the teicoplanin precursor. (MITE MITE0000034; uniprot Q6ZZJ7, genpept CAE53349.1).